Pathway figure: Somatic mutations in salivary duct carcinoma and potential therapeutic targets
Paper: Somatic mutations in salivary duct carcinoma and potential therapeutic targets. Timothy K. Khoo, et al. Oncotarget. 2017 Sep 29;8(44):75893-75903. PMC5652672, F2
Possible Homo sapiens genes, matched automatically to the figure's text: HT, PTEN, AR

Caption: Section (A) demonstrates activation of androgen receptor (AR) by testosterone (T) under normal conditions. Signals from dihydrotestosterone cause dimerization of AR and relocation to the nucleus initiating metabolic activities and growth. Section (B) demonstrates activation of AR mediated by tyrosine kinase receptors. Dimerization of the tyrosine kinase receptor leads to activation of PI3K and phosphorylation of AKT. Phosphorylated AKT can then cause dimerization of AR leading to relocation of AR to the nucleus initiating metabolic activities and growth. Normally functional PTEN inhibits the AR dimerization initiated by phosphorylated AKT. Truncation and frameshift mutations in PTEN as seen in this cohort lead to the loss of this PTEN inhibition. Thus, somatic mutations in PTEN result in lack of sensitivity to androgen deprivation therapy. Abbreviations: AR - Androgen receptor; Akt - V-Akt Murine Thymoma Viral Oncogene Homolog; Chr - Chromosome; DHT - Dihydrotestosterone; K (red circle) - Kinase; PIP3 - Phosphatidylinositol (3,4,5)-Triphosphate; PTEN - Phosphatase and Tensin Homolog; T – Testosterone.
